A compound

Properties
* Formula: C7H11NO2
* Exact mass: 141.0790
* Mol weight: 141.17

This compound is Guvacoline.
KEGG compound C16821

Cross-references
* CAS: 495-19-2
* PubChem: 96023345
* KNApSAcK: C00044191
* NIKKAJI: J11.505C
